ST6GAL1 (Homo sapiens): relations recorded in HumanCyc
The pairs below are inferred automatically from reactions and complexes. Any citations are for those, not for the pair itself.

ST6GAL1 catalyses a step that follows the step catalysed by CMAS [PMID 849932, 4723915, 35508452].
ST6GAL1 catalyses a step that precedes the step catalysed by CMPK1 [PMID 849932, 4723915, 11912132, 35508452]; CMPK2 [PMID 849932, 4723915, 35508452].